Lipin-1, a Versatile Regulator of Lipid Homeostasis, Is a Potential Target for Fighting Cancer
Lipin-1, a Versatile Regulator of Lipid Homeostasis, Is a Potential Target for Fighting Cancer. Laura Brohée, et al. Int J Mol Sci. 2021 May;22(9):4419. PMC8122924, F1

The dual function of lipins as enzymes in the glycerol-3-phosphate pathway on the endoplasmic reticulum and as transcriptional regulators in the nucleus by interacting with several transcription factors (TF).

Text mining of the figure suggests these Mus musculus genes: Hc, oh, Tag
